PPI network
Bioinformatics analysis of the expression and role of microRNA-221-3p in head and neck squamous cell carcinoma. Ziyan Zhou, et al. BMC Cancer. 2021;21:395. PMC8042693, F11

PPI network. The nodes represent target genes and the lines are associations between genes, which showing the connections among the seven miR-221-3p targets associated with the Drug metabolism-cytochrome P450 pathway

Possible Homo sapiens genes, matched automatically to the figure's text: ADH1B, ADH1C, GSTA1, UGT1A7
